zinc protoporphyrin (part 2 of 2)
Rattus norvegicus, Comparative Toxicogenomics Database, MeSH C017803

Effects on cell and tissue processes:
- zinc protoporphyrin inhibits the reaction [Morphine results in increased apoptotic process], in Kidney Glomerulus, Epithelial Cells, Cells, Cultured (PMID 12812915)
- zinc protoporphyrin inhibits the reaction [Propofol inhibits the reaction [Glucose results in increased apoptotic process]], in Myocytes, Cardiac, Cells, Cultured (PMID 24810525)
- zinc protoporphyrin results in decreased apoptotic process, in Kidney Glomerulus, Epithelial Cells, Cells, Cultured (PMID 12812915)
- zinc protoporphyrin inhibits the reaction [[Cadmium affects ATP metabolic process] which results in decreased abundance of Adenosine Triphosphate], in Kidney, Cell Line, Transformed, Mitochondria (PMID 39025289)
- zinc protoporphyrin inhibits the reaction [citraconic acid inhibits the reaction [1-Methyl-4-phenylpyridinium results in increased cell death]], in Dopaminergic Neurons, Cell Line (PMID 27277809)
- zinc protoporphyrin inhibits the reaction [Dimethyl Fumarate inhibits the reaction [1-Methyl-4-phenylpyridinium results in increased cell death]], in Dopaminergic Neurons, Cell Line (PMID 27277809)
- zinc protoporphyrin inhibits the reaction [Quercetin inhibits the reaction [Hydrogen Peroxide results in increased cell death]], in Brain, Cell Line, Tumor (PMID 16647178)
- zinc protoporphyrin promotes the reaction [Morphine results in increased cell population proliferation], in Kidney Glomerulus, Epithelial Cells, Cells, Cultured (PMID 12812915)
- zinc protoporphyrin results in increased cell population proliferation, in Kidney Glomerulus, Epithelial Cells, Cells, Cultured (PMID 12812915)
- zinc protoporphyrin inhibits the reaction [[Cadmium affects cellular iron ion homeostasis] which results in increased abundance of Iron], in Kidney, Cell Line, Transformed (PMID 39025289)
- zinc protoporphyrin affects the reaction [BACH1 protein affects the reaction [Doxorubicin results in decreased cellular metabolic process]], in Myocytes, Cardiac, Cell Line, Transformed (PMID 38573338)
- zinc protoporphyrin inhibits the reaction [Cadmium results in decreased cellular metabolic process], in Kidney, Cell Line, Transformed (PMID 39025289)
- zinc protoporphyrin inhibits the reaction [Resveratrol affects cellular response to platelet-derived growth factor stimulus], in Muscle, Smooth, Vascular, Cells, Cultured (PMID 20486211)
- zinc protoporphyrin inhibits the reaction [[Resveratrol affects cellular response to platelet-derived growth factor stimulus] which results in decreased positive regulation of cell population proliferation], in Muscle, Smooth, Vascular, Cells, Cultured (PMID 20486211)
- zinc protoporphyrin inhibits the reaction [[Resveratrol affects cellular response to platelet-derived growth factor stimulus] which results in decreased positive regulation of DNA biosynthetic process], in Muscle, Smooth, Vascular, Cells, Cultured (PMID 20486211)
- zinc protoporphyrin inhibits the reaction [Quercetin inhibits the reaction [Ethanol results in decreased glutathione biosynthetic process]], in Hepatocytes, Cells, Cultured (PMID 23265624)
- zinc protoporphyrin inhibits the reaction [Resveratrol inhibits the reaction [Ammonia results in decreased glutathione biosynthetic process]], in Cerebellum, Neurons, Cells, Cultured (PMID 26003724)
- zinc protoporphyrin inhibits the reaction [Thioctic Acid inhibits the reaction [Ammonia results in decreased glutathione biosynthetic process]], in Cerebellum, Neurons, Cells, Cultured (PMID 26003724)
- [[[[Oxygen deficiency co-treated with Blood Glucose deficiency] co-treated with [Oxygen co-treated with Blood Glucose]] co-treated with Ethanol] co-treated with zinc protoporphyrin] affects glutathione metabolic process, in Liver (PMID 26747958)
- [[[[[Oxygen deficiency co-treated with Blood Glucose deficiency] co-treated with [Oxygen co-treated with Blood Glucose]] co-treated with Ethanol] co-treated with zinc protoporphyrin] affects glutathione metabolic process] which results in decreased abundance of Glutathione, in Liver (PMID 26747958)
- zinc protoporphyrin affects glutathione metabolic process, in Spleen (PMID 23525258)
- [zinc protoporphyrin affects glutathione metabolic process] which results in increased abundance of Glutathione, in Spleen (PMID 23525258)
- zinc protoporphyrin inhibits the reaction [[Cadmium affects glutathione metabolic process] which results in decreased abundance of Glutathione], in Kidney, Cell Line, Transformed, Intracellular Space (PMID 39025289)
- zinc protoporphyrin inhibits the reaction [Resveratrol inhibits the reaction [Ammonia results in increased glutathione metabolic process]], in Astrocytes, Cell Line, Tumor (PMID 26318273)
- zinc protoporphyrin inhibits the reaction [Resveratrol inhibits the reaction [[Ammonia results in increased glutathione metabolic process] which results in decreased abundance of Glutathione]], in Astrocytes, Cell Line, Tumor (PMID 26318273)
- zinc protoporphyrin inhibits the reaction [Resveratrol results in increased glutathione metabolic process], in Astrocytes, Cell Line, Tumor (PMID 26318273)
- zinc protoporphyrin inhibits the reaction [[Resveratrol results in increased glutathione metabolic process] which results in increased abundance of Glutathione], in Astrocytes, Cell Line, Tumor (PMID 26318273)
- zinc protoporphyrin inhibits the reaction [Tadalafil inhibits the reaction [Cisplatin results in increased glutathione metabolic process]], in Testis (PMID 32621855)
- zinc protoporphyrin inhibits the reaction [Tadalafil inhibits the reaction [[Cisplatin results in increased glutathione metabolic process] which results in decreased abundance of Glutathione]], in Testis (PMID 32621855)
- zinc protoporphyrin promotes the reaction [[[[Oxygen deficiency co-treated with Blood Glucose deficiency] co-treated with [Oxygen co-treated with Blood Glucose]] co-treated with Ethanol] affects glutathione metabolic process], in Liver (PMID 26747958)
- zinc protoporphyrin promotes the reaction [[[[[Oxygen deficiency co-treated with Blood Glucose deficiency] co-treated with [Oxygen co-treated with Blood Glucose]] co-treated with Ethanol] affects glutathione metabolic process] which results in decreased abundance of Glutathione], in Liver (PMID 26747958)
- zinc protoporphyrin results in decreased heme catabolic process, in Liver (PMID 23525258)
- [zinc protoporphyrin results in decreased heme catabolic process] which results in decreased abundance of Bilirubin, in Serum (PMID 23525258)
- [zinc protoporphyrin results in decreased heme catabolic process] which results in decreased abundance of Carbon Monoxide, in Liver (PMID 23525258)
- zinc protoporphyrin inhibits the reaction [Quercetin inhibits the reaction [Ethanol results in increased lipid catabolic process]], in Hepatocytes, Cells, Cultured (PMID 23265624)
- Hemin inhibits the reaction [zinc protoporphyrin promotes the reaction [Lipopolysaccharides results in increased lipid oxidation]], in Lung (PMID 27830717)
- Hemin inhibits the reaction [zinc protoporphyrin promotes the reaction [[Lipopolysaccharides results in increased lipid oxidation] which results in increased abundance of Malondialdehyde]], in Lung (PMID 27830717)
- [[[[Oxygen deficiency co-treated with Blood Glucose deficiency] co-treated with [Oxygen co-treated with Blood Glucose]] co-treated with Ethanol] co-treated with zinc protoporphyrin] results in increased lipid oxidation, in Liver (PMID 26747958)
- [[[[[Oxygen deficiency co-treated with Blood Glucose deficiency] co-treated with [Oxygen co-treated with Blood Glucose]] co-treated with Ethanol] co-treated with zinc protoporphyrin] results in increased lipid oxidation] which results in increased abundance of Malondialdehyde, in Liver (PMID 26747958)
- zinc protoporphyrin affects the reaction [BACH1 protein affects the reaction [[Doxorubicin results in increased lipid oxidation] which results in increased abundance of Malondialdehyde]], in Myocytes, Cardiac, Cell Line, Transformed (PMID 38573338)
- zinc protoporphyrin inhibits the reaction [[Cadmium results in increased lipid oxidation] which results in increased abundance of Malondialdehyde], in Kidney, Cell Line, Transformed (PMID 39025289)
- zinc protoporphyrin inhibits the reaction [Hemin inhibits the reaction [Lipopolysaccharides results in increased lipid oxidation]], in Lung (PMID 27830717)
- zinc protoporphyrin inhibits the reaction [Hemin inhibits the reaction [[Lipopolysaccharides results in increased lipid oxidation] which results in increased abundance of Malondialdehyde]], in Lung (PMID 27830717)
- zinc protoporphyrin inhibits the reaction [Tadalafil inhibits the reaction [Cisplatin results in increased lipid oxidation]], in Testis (PMID 32621855)
- zinc protoporphyrin inhibits the reaction [Tadalafil inhibits the reaction [[Cisplatin results in increased lipid oxidation] which results in increased abundance of Malondialdehyde]], in Testis (PMID 32621855)
- zinc protoporphyrin promotes the reaction [Lipopolysaccharides results in increased lipid oxidation], in Lung (PMID 27830717)
- zinc protoporphyrin promotes the reaction [Lipopolysaccharides results in increased lipid oxidation], in Macrophages, Alveolar, Cell Line (PMID 27830717)
- zinc protoporphyrin promotes the reaction [[Lipopolysaccharides results in increased lipid oxidation] which results in increased abundance of Malondialdehyde], in Lung (PMID 27830717)
- zinc protoporphyrin promotes the reaction [[Lipopolysaccharides results in increased lipid oxidation] which results in increased abundance of Malondialdehyde], in Macrophages, Alveolar, Cell Line (PMID 27830717)
- zinc protoporphyrin promotes the reaction [[[[Oxygen deficiency co-treated with Blood Glucose deficiency] co-treated with [Oxygen co-treated with Blood Glucose]] co-treated with Ethanol] results in increased lipid oxidation], in Liver (PMID 26747958)
- zinc protoporphyrin promotes the reaction [[[[[Oxygen deficiency co-treated with Blood Glucose deficiency] co-treated with [Oxygen co-treated with Blood Glucose]] co-treated with Ethanol] results in increased lipid oxidation] which results in increased abundance of Malondialdehyde], in Liver (PMID 26747958)
- zinc protoporphyrin results in decreased lipid oxidation, in Portal Vein (PMID 23525258)
- zinc protoporphyrin results in increased multicellular organismal iron ion homeostasis, in Liver (PMID 23525258)
- zinc protoporphyrin results in increased multicellular organismal iron ion homeostasis, in Spleen (PMID 23525258)
- zinc protoporphyrin results in increased multicellular organismal iron ion homeostasis, in Serum (PMID 23525258)
- zinc protoporphyrin inhibits the reaction [Tadalafil inhibits the reaction [Cisplatin results in increased negative regulation of flagellated sperm motility]], in Spermatozoa (PMID 32621855)
- zinc protoporphyrin inhibits the reaction [Tadalafil inhibits the reaction [Cisplatin results in increased negative regulation of organ growth]], in Testis (PMID 32621855)
- zinc protoporphyrin inhibits the reaction [Tadalafil inhibits the reaction [Cisplatin results in increased negative regulation of organ growth]], in Epididymis (PMID 32621855)
- Hemin inhibits the reaction [zinc protoporphyrin promotes the reaction [Lipopolysaccharides results in increased negative regulation of superoxide dismutase activity]], in Lung (PMID 27830717)
- zinc protoporphyrin inhibits the reaction [Hemin inhibits the reaction [Lipopolysaccharides results in increased negative regulation of superoxide dismutase activity]], in Lung (PMID 27830717)
- zinc protoporphyrin promotes the reaction [Lipopolysaccharides results in increased negative regulation of superoxide dismutase activity], in Lung (PMID 27830717)
- zinc protoporphyrin promotes the reaction [Lipopolysaccharides results in increased negative regulation of superoxide dismutase activity], in Macrophages, Alveolar, Cell Line (PMID 27830717)
- zinc protoporphyrin inhibits the reaction [Tadalafil inhibits the reaction [Cisplatin results in increased negative regulation of testosterone secretion]], in Serum (PMID 32621855)
- zinc protoporphyrin inhibits the reaction [cobaltiprotoporphyrin results in decreased positive regulation of apoptotic process], in Retina (PMID 20357190)
- zinc protoporphyrin inhibits the reaction [Tadalafil inhibits the reaction [Cisplatin results in increased positive regulation of apoptotic process]], in Testis (PMID 32621855)
- zinc protoporphyrin results in decreased positive regulation of blood pressure, in Portal Vein (PMID 23525258)
- zinc protoporphyrin promotes the reaction [Lipopolysaccharides results in increased positive regulation of cellular extravasation], in Lung (PMID 27830717)
- zinc protoporphyrin results in decreased positive regulation of collagen metabolic process, in Liver (PMID 23525258)
- zinc protoporphyrin inhibits the reaction [Tadalafil inhibits the reaction [Cisplatin results in increased positive regulation of inflammatory response]], in Testis (PMID 32621855)
- zinc protoporphyrin inhibits the reaction [Resveratrol inhibits the reaction [Ammonia results in decreased positive regulation of L-glutamate import across plasma membrane]], in Astrocytes, Cell Line, Tumor (PMID 26318273)
- zinc protoporphyrin inhibits the reaction [Resveratrol results in increased positive regulation of L-glutamate import across plasma membrane], in Astrocytes, Cell Line, Tumor (PMID 26318273)
- zinc protoporphyrin inhibits the reaction [cobaltiprotoporphyrin results in decreased positive regulation of macrophage chemotaxis], in Retina (PMID 20357190)
- zinc protoporphyrin inhibits the reaction [perflexane inhibits the reaction [lipopolysaccharide, Escherichia coli O111 B4 results in increased positive regulation of neutrophil extravasation]], in Lung, Neutrophils (PMID 20360627)
- zinc protoporphyrin inhibits the reaction [Tadalafil inhibits the reaction [Cisplatin results in increased positive regulation of nitric oxide biosynthetic process]], in Testis (PMID 32621855)
- zinc protoporphyrin inhibits the reaction [Lipopolysaccharides results in increased positive regulation of phosphatidylinositol 3-kinase signaling], in Macrophages, Alveolar, Cell Line (PMID 27830717)
- zinc protoporphyrin inhibits the reaction [Lipopolysaccharides results in increased positive regulation of protein kinase B signaling], in Macrophages, Alveolar, Cell Line (PMID 27830717)
- zinc protoporphyrin promotes the reaction [Hydrogen Peroxide affects positive regulation of reactive oxygen species biosynthetic process], in Astrocytes, Cell Line (PMID 23691207)
- zinc protoporphyrin promotes the reaction [Lipopolysaccharides results in increased positive regulation of reactive oxygen species biosynthetic process], in Macrophages, Alveolar, Cell Line (PMID 27830717)
- [Amino Acids, Peptides, and Proteins co-treated with zinc protoporphyrin co-treated with Oxygen deficiency] affects the reaction [Phenylephrine affects positive regulation of vasoconstriction], in Aorta, Thoracic (PMID 9756530)
- [Amino Acids, Peptides, and Proteins co-treated with zinc protoporphyrin co-treated with sodium arsenite] affects the reaction [Phenylephrine affects positive regulation of vasoconstriction], in Aorta, Thoracic (PMID 9756530)
- zinc protoporphyrin inhibits the reaction [Quercetin inhibits the reaction [Ethanol results in increased reactive oxygen species biosynthetic process]], in Hepatocytes, Cells, Cultured (PMID 23265624)
- zinc protoporphyrin inhibits the reaction [[Cadmium results in increased reactive oxygen species metabolic process] which results in increased abundance of Reactive Oxygen Species], in Kidney, Cell Line, Transformed (PMID 39025289)
- zinc protoporphyrin inhibits the reaction [cobaltiprotoporphyrin inhibits the reaction [Glucose results in increased reactive oxygen species metabolic process]], in Myocytes, Cardiac, Cells, Cultured (PMID 24810525)
- zinc protoporphyrin inhibits the reaction [Resveratrol inhibits the reaction [Ammonia results in increased reactive oxygen species metabolic process]], in Cerebellum, Neurons, Cells, Cultured (PMID 26003724)
- zinc protoporphyrin inhibits the reaction [Thioctic Acid inhibits the reaction [Ammonia results in increased reactive oxygen species metabolic process]], in Cerebellum, Neurons, Cells, Cultured (PMID 26003724)
- zinc protoporphyrin affects the reaction [cobaltiprotoporphyrin promotes the reaction [1-Methyl-4-phenylpyridinium affects regulation of mitochondrial membrane potential]], in Embryo, Mammalian, Mesencephalon, Neurons, Cells, Cultured (PMID 27097841)
- zinc protoporphyrin inhibits the reaction [Cadmium affects regulation of mitochondrial membrane potential], in Kidney, Cell Line, Transformed, Mitochondria (PMID 39025289)
- zinc protoporphyrin inhibits the reaction [cobaltiprotoporphyrin inhibits the reaction [1-Methyl-4-phenylpyridinium affects regulation of mitochondrial membrane potential]], in Embryo, Mammalian, Mesencephalon, Neurons, Cells, Cultured (PMID 27097841)
- zinc protoporphyrin inhibits the reaction [cobaltiprotoporphyrin inhibits the reaction [1-Methyl-4-phenylpyridinium affects regulation of mitochondrial membrane potential]], in Embryo, Mammalian, Mesencephalon, Astrocytes, Cells, Cultured (PMID 27097841)
- zinc protoporphyrin inhibits the reaction [cobaltiprotoporphyrin inhibits the reaction [SNCA protein affects regulation of mitochondrial membrane potential]], in Embryo, Mammalian, Mesencephalon, Neurons, Cells, Cultured (PMID 27097841)
- zinc protoporphyrin promotes the reaction [1-Methyl-4-phenylpyridinium affects regulation of mitochondrial membrane potential], in Embryo, Mammalian, Mesencephalon, Astrocytes, Cells, Cultured (PMID 27097841)
- zinc protoporphyrin promotes the reaction [1-Methyl-4-phenylpyridinium affects regulation of mitochondrial membrane potential], in Embryo, Mammalian, Mesencephalon, Neurons, Cells, Cultured (PMID 27097841)
- zinc protoporphyrin promotes the reaction [SNCA protein affects regulation of mitochondrial membrane potential], in Embryo, Mammalian, Mesencephalon, Astrocytes, Cells, Cultured (PMID 27097841)
- zinc protoporphyrin promotes the reaction [SNCA protein affects regulation of mitochondrial membrane potential], in Embryo, Mammalian, Mesencephalon, Neurons, Cells, Cultured (PMID 27097841)
- zinc protoporphyrin inhibits the reaction [Tadalafil inhibits the reaction [Cisplatin results in decreased spermatogenesis]], in Testis (PMID 32621855)
- zinc protoporphyrin inhibits the reaction [cobaltiprotoporphyrin inhibits the reaction [Glucose results in decreased superoxide dismutase activity]], in Myocytes, Cardiac, Cells, Cultured (PMID 24810525)
- zinc protoporphyrin inhibits the reaction [Propofol inhibits the reaction [Glucose results in decreased superoxide dismutase activity]], in Myocytes, Cardiac, Cells, Cultured (PMID 24810525)
